ZFYVE26 (Homo sapiens): relations recorded in Comparative Toxicogenomics Database
Pathway Commons computed the links between genes from records about chemicals. Many just mean that two genes share a chemical or a treatment in the cited papers.

ZFYVE26 has its state changed by AQP7 [PMID 11972053, 32406909]; AQP9 [PMID 11972053, 19341753, 32406909]; AS3MT [PMID 28537708, 32406909]; CTSL [PMID 23968587, 32406909]; GSTO1 [PMID 16930657, 32406909]; PNP [PMID 12928150, 19248796, 32406909]; SLCO1B1 [PMID 16479312, 32406909].
ZFYVE26 is affected by (+)-catechin [PMID 24763279]; 1-chloro-2,4-dinitrobenzene [PMID 17374397]; 2-methylcholine [PMID 21179406]; 4-(ethoxymethylene)-2-phenyloxazol-5-one [PMID 17374397]; CGP 52608 [PMID 28238834]; Delta(9)-tetrahydrocannabinol [PMID 29691375]; FR900359 [PMID 37730182]; Lactic Acid [PMID 30851411]; acrolein [PMID 32699268, 32845096]; alpha-pinene [PMID 32699268]; aristolochic acid A [PMID 33212167]; arsenite(3-) [PMID 32406909]; benzo[a]pyrene [PMID 27901495]; bisphenol A [PMID 29275510, 30816183]; butanal [PMID 26079696]; caffeine [PMID 35688186]; coumarin [PMID 35688186]; crocidolite asbestos [PMID 25351596]; cyclosporin A [PMID 25562108]; dicrotophos [PMID 28302478]; doxorubicin [PMID 29803840]; leflunomide [PMID 28988120]; methylmercury chloride [PMID 28001369]; nickel sulfate [PMID 16780908, 17374397]; ozone [PMID 32699268, 32845096].
ZFYVE26 is affected by resorcinol [PMID 22623647]; silicon dioxide [PMID 25351596]; temozolomide [PMID 31758290]; volatile organic compound [PMID 32699268].
ZFYVE26 is in a complex with G3BP1; RORA.